A KEGG organism pathway
Organism: Homo sapiens (human) (Eukaryotes > Animals > Mammals > Primates) (part 1 of 2)

[Interactions and regulation]
  Testosterone activates AR.
  Dihydrotestosterone activates AR.
  The complex of AR + HSP90AA1/HSP90AB1/HSP90B1 activates AR.
  Progesterone/Flutamide/Estradiol-17beta activates AR.
  Cholesterol binds SHH.
  SHH inhibits PTCH1.
  PTCH1 inhibits SMO.
  SMO activates SUFU.
  SUFU has lost its interaction with GLI1/GLI2/GLI3.
  GLI1/GLI2/GLI3 induces expression of BMP2/BMP4, GLI1, WNT16 group (WNT16, WNT4, WNT1, WNT2, WNT3, WNT5A, WNT6, WNT7A, WNT7B, WNT8A, WNT8B, WNT10B, WNT11, WNT2B, WNT9A, WNT9B, WNT10A, WNT5B, WNT3A), HHIP and PTCH1/PTCH2.
  JAG1/JAG2 activates NOTCH1 group (NOTCH1, NOTCH2, NOTCH3, NOTCH4).
  NOTCH1 group induces expression of ERBB2, HES1/HES5, HEY1/HEY2/HEYL and FLT4.
  DLL3/DLL1/DLL4 activates NOTCH1 group.
  Fumarate inhibits EGLN2/EGLN3/EGLN1.
  Fumarate has lost its interaction with (S)-Malate.
  EGLN2/EGLN3/EGLN1 has lost its interaction with EPAS1/HIF1A.
  EPAS1/HIF1A induces expression of SLC2A1, VEGFD group (VEGFD, PGF, VEGFA, VEGFB, VEGFC), PDGFB, TGFB1/TGFB2/TGFB3 and TGFA.
  EPAS1/HIF1A binds ARNT/ARNT2 and CREBBP/EP300.
  The complex of ELOB + ELOC + VHL + CUL2 + RBX1 has lost its interaction with EPAS1/HIF1A.
  Acrolein inhibits KEAP1.
  KEAP1 inhibits NFE2L2.
  NFE2L2 induces expression of HMOX1, NQO1, GSTO2 group (GSTO2, GSTA5, GSTT4, GSTA1, GSTA2, GSTA3, GSTA4, GSTM1, GSTM2, GSTM3, GSTM4, GSTM5, GSTP1, GSTT1, GSTT2, MGST1, MGST2, MGST3, GSTT2B, GSTO1) and TXNRD2/TXNRD3/TXNRD1.
  4-Hydroxynonenal inhibits KEAP1.
  Superoxide inhibits KEAP1.
  Hydrogen peroxide inhibits KEAP1.
  Hydroperoxyl radical inhibits KEAP1.
  Hydroxyl radical inhibits KEAP1.
  FASLG activates FAS.
  FAS activates FADD.
  FADD activates CASP8.
  CASP8 activates BID.
  BID acts indirectly on CYCS.
  CYCS activates CASP9.
  CYCS binds APAF1.
  CASP9 activates CASP3/CASP7.
  TGFB1/TGFB2/TGFB3 activates the complex of TGFBR1 + TGFBR2.
  The complex of TGFBR1 + TGFBR2 has lost its interaction with SMAD2/SMAD3.
  SMAD2/SMAD3 binds SMAD4.
  CASP3 activates DCC.
  DCC has lost its interaction with the complex of CASP9 + APPL1.
  The complex of CASP9 + APPL1 has lost its interaction with CASP3.
  AR induces expression of KLK3.
  KIF7 binds SUFU.
  Nitric oxide inhibits KEAP1.
  BCL2L1 inhibits BAX and BAK1.
  BAK1 activates CYCS.
  BAX activates CYCS.
  PMAIP1 inhibits BCL2.
  BCL2 inhibits BAX.
  BAD inhibits BCL2.
  BBC3 inhibits BCL2.
  BCL2L11 inhibits BCL2.
  MECOM activates the complex of CTBP1/CTBP2 + HDAC1/HDAC2.
  WNT16 group activates the complex of FZD10 group (FZD10, FZD2, FZD5, FZD3, FZD1, FZD4, FZD6, FZD7, FZD8, FZD9) + LRP6/LRP5.
  The complex of FZD10 group + LRP6/LRP5 activates DVL1/DVL2/DVL3.
  DVL1/DVL2/DVL3 inhibits GSK3B.
  GSK3B has lost its interaction with CTNNB1.
  CTNNB1 activates LEF1 group (LEF1, TCF7, TCF7L2, TCF7L1).
  LEF1 group induces expression of BIRC5, MYC and CCND1.
  F2 activates LPAR6 group (LPAR6, AGTR1, LPAR1, F2R, LPAR3, LPAR4, LPAR5, F2RL3, LPAR2) and CXCR4.
  AGT activates LPAR6 group and CXCR4.
  FRAT1/FRAT2 binds DVL1/DVL2/DVL3.
  MECOM/RUNX1 activates the complex of CTBP1/CTBP2 + HDAC1/HDAC2.
  Prostaglandin E2 activates PTGER1 group (PTGER1, PTGER2, PTGER3, PTGER4).
  CXCL12 activates CXCR4.
  1-Acyl-sn-glycerol 3-phosphate activates LPAR6 group and CXCR4.
  CDKN2A has lost its interaction with MDM2.
  MDM2 inhibits TP53.
  TP53 has lost its interaction with CDKN1A, GADD45G/GADD45A/GADD45B, BAK1, POLK, BAX and DDB2.
  CDKN1A inhibits the complex of CCND1/CCND2/CCND3 + CDK4/CDK6.
  The complex of CCND1/CCND2/CCND3 + CDK4/CDK6 phosphorylates RB1.
  RB1 dissociates from E2F1/E2F2/E2F3.
  LAMC3 group (LAMC3, COL4A1, COL4A2, COL4A3, COL4A4, COL4A5, COL4A6, LAMB4, FN1, LAMA1, LAMA2, LAMA3, LAMA4, LAMA5, LAMB1, LAMB2, LAMB3, LAMC1, LAMC2) activates the complex of ITGB1 + ITGA6 group (ITGA6, ITGA2, ITGA2B, ITGA3, ITGAV).
  The complex of ITGB1 + ITGA6 group activates PTK2.
  PTK2 activates PIK3CA group (PIK3CA, PIK3CB, PIK3CD, PIK3R1, PIK3R2, PIK3R3, P3R3URF-PIK3R3).
  PIK3CA group activates Phosphatidylinositol-3,4,5-trisphosphate.
  Phosphatidylinositol-3,4,5-trisphosphate activates AKT3/AKT1/AKT2.
  AKT3/AKT1/AKT2 inhibits GSK3B, CASP9, BAD, FOXO1, CDKN1B and CDKN1A by phosphorylation.
  AKT3/AKT1/AKT2 activates CHUK/IKBKB/IKBKG, MTOR and MDM2 by phosphorylation.
  CHUK/IKBKB/IKBKG phosphorylates NFKBIA.
  NFKBIA dissociates from NFKB1/NFKB2/RELA.
  NFKB1/NFKB2/RELA induces expression of PTGS2, NOS2, BCL2, BIRC2 group (BIRC2, BIRC3, XIAP, BIRC7), BCL2L1, TRAF1 group (TRAF1, TRAF2, TRAF3, TRAF5, TRAF6, TRAF4) and CCND1.
  MTOR activates RPS6KB1/RPS6KB2 by phosphorylation.
  BAD inhibits BCL2L1.
  F2 activates EDNRA group (EDNRA, EDNRB, BDKRB1, BDKRB2).
  EDNRA group activates GNA11/GNAQ.
  GNA11/GNAQ activates PLCB1 group (PLCB1, PLCB2, PLCB3, PLCB4).
  PLCB1 group activates D-myo-Inositol 1,4,5-trisphosphate, Diacylglycerol and Calcium cation.
  Calcium cation activates RASGRP1 group (RASGRP1, RASGRP2, RASGRP4, RASGRP3).
  RASGRP1 group activates HRAS/KRAS/NRAS.
  HRAS/KRAS/NRAS activates ARAF/RAF1/BRAF, PIK3CA group, RASSF1 and RALGDS.
  ARAF/RAF1/BRAF activates MAP2K1/MAP2K2 by phosphorylation.
  MAP2K1/MAP2K2 activates MAPK1/MAPK3 by phosphorylation.
  MAPK1/MAPK3 activates JUN, FOS, MYC, ETS1 and RPS6KA5 by phosphorylation.
  MYC induces expression of VEGFD group, CXCL8, MMP1/MMP2/MMP9, CCND1 and CDK4.
  FOS induces expression of VEGFD group, CXCL8, MMP1/MMP2/MMP9, CCND1 and CDK4.
  JUN induces expression of VEGFD group, CXCL8, MMP1/MMP2/MMP9, CCND1 and CDK4.
  RPS6KA5 induces expression of MYC.
  ETS1 induces expression of VEGFD group, MMP1/MMP2/MMP9, CXCL8, CCND1 and CDK4.
  RASSF1 has lost its interaction with STK4 and CCND1.
  RALGDS activates RALA/RALB and RHOA group (RHOA, RAC1, RAC2, RAC3).
  RHOA group acts indirectly on MAPK8/MAPK9/MAPK10.
  RALA/RALB activates RALBP1 and PLD1/PLD2.
  PLD1/PLD2 activates Phosphatidate.
  RALBP1 inhibits RAC1 group (RAC1, RAC2, RAC3, CDC42).
  Diacylglycerol activates PRKCA/PRKCB/PRKCG and RASGRP1 group.
  KNG1 activates EDNRA group.
  EDN1 activates EDNRA group.
  ABL1/BCR activates STAT5A/STAT5B and GRB2.
  ABL1/BCR activates the complex of CRK/CRKL + CBL by phosphorylation.
  The complex of CRK/CRKL + CBL activates PIK3CA group.
  STAT5A/STAT5B induces expression of BCL2L1 and PIM2/PIM1.
  GRB2 activates SOS1/SOS2.
  SOS1/SOS2 activates HRAS/KRAS/NRAS.
  PTEN has lost its interaction with Phosphatidylinositol-3,4,5-trisphosphate.
  NKX3-1 has lost its interaction with AKT3/AKT1/AKT2.
  CDKN2A has lost its interaction with the complex of CCND1/CCND2/CCND3 + CDK4/CDK6.
  The complex of TERT + TERC activates DNA.
  The complex of MYC + MAX inhibits ZBTB17.
  The complex of MYC + MAX induces expression of CKS1B/CKS2.
  ZBTB17 induces expression of CDKN2B.
  CDKN2B inhibits the complex of CCND1/CCND2/CCND3 + CDK4/CDK6.
  CKS1B/CKS2 activates the complex of SKP2 + SKP1/CUL1/RBX1.
  The complex of SKP2 + SKP1/CUL1/RBX1 inhibits CDKN1B.
  CDKN1B inhibits the complex of CDK2 + CCNE1/CCNE2.
  The complex of CDK2 + CCNE1/CCNE2 phosphorylates RB1.
  AGT activates EDNRA group.
  EPO group (EPO, IFNA1, IFNA2, IFNA4, IFNA5, IFNA6, IFNA7, IFNA8, IFNA10, IFNA13, IFNA14, IFNA16, IFNA17, IFNA21, IFNG, IL2, IL3, IL4, IL5, IL6, IL7, IL12A, IL12B, IL13, IL15, IL23A) activates CSF2RB group (CSF2RB, IL23R, EPOR, IFNAR1, IFNAR2, IFNGR1, IFNGR2, IL2RA, IL2RB, IL2RG, IL3RA, IL4R, IL5RA, IL6R, IL6ST, IL7R, IL12RB1, IL12RB2, IL13RA1, IL15RA).
  CSF2RB group activates JAK1/JAK2/JAK3.
  JAK1/JAK2/JAK3 activates STAT3, STAT1, STAT5A/STAT5B and STAT2/STAT4/STAT6 by phosphorylation.
  STAT3 induces expression of VEGFD group.
  STAT1 induces expression of VEGFD group.
  TGFA activates EGFR.
  EGFR activates PIK3CA group, JAK1/JAK2/JAK3 and PLCG1/PLCG2.
  PLCG1/PLCG2 activates Diacylglycerol and Calcium cation.
  PRKCA/PRKCB/PRKCG activates ARAF/RAF1/BRAF and ELK1.
  PRKCA/PRKCB/PRKCG acts indirectly on HRAS/KRAS/NRAS.
  Calcium cation activates PRKCA/PRKCB/PRKCG and CALML6 group (CALML6, CALML5, CALM1, CALM2, CALM3, CALML3, CALML4).
  CALML6 group activates CAMK2A group (CAMK2A, CAMK2B, CAMK2D, CAMK2G).
  CAMK2A group indirectly activates HRAS/KRAS/NRAS.
  PDGFA/PDGFB activates PDGFRA/PDGFRB.
  PDGFRA/PDGFRB activates PLCG1/PLCG2, GRB2 and PIK3CA group.
  IGF1/IGF2 activates IGF1R.
  IGF1R activates PLCG1/PLCG2, GRB2 and PIK3CA group.
  KITLG activates KIT.
  KIT activates PIK3CA group and GRB2.
  FLT3LG activates FLT3.
  FLT3 activates PIK3CA group and GRB2.
  EGF activates EGFR.
  ERBB2 activates PIK3CA group and JAK1/JAK2/JAK3.
  ALK/EML4 activates JAK1/JAK2/JAK3 and PIK3CA group.
  ALK/EML4 indirectly activates HRAS/KRAS/NRAS.
  RASSF5 binds RASSF1.
  HGF activates MET.
  MET activates GRB2.
  FGF1 group (FGF1, FGF2, FGF3, FGF4, FGF5, FGF6, FGF7, FGF8, FGF9, FGF10, FGF20, FGF21, FGF22, FGF23, FGF18, FGF17, FGF16, FGF19) activates FGFR1 group (FGFR1, FGFR3, FGFR2, FGFR4).
  FGFR1 group activates GRB2.
  TFG group (TFG, NTRK1, TPM3, TPR) acts indirectly on HRAS/KRAS/NRAS.
  RET/CCDC6/NCOA4 acts indirectly on HRAS/KRAS/NRAS.
  RASSF1 has lost its interaction with HRAS/KRAS/NRAS.
  DAPK1/DAPK3/DAPK2 has lost its interaction with MAPK1/MAPK3.
  PPARG/PAX8 binds RXRA/RXRB/RXRG.
  Estradiol-17beta binds the complex of NCOA3/NCOA1 + FOS/JUN/SP1 + ESR1/ESR2.
  The complex of NCOA3/NCOA1 + FOS/JUN/SP1 + ESR1/ESR2 induces expression of CCND1, MYC and PPARD.
  RARA/ZBTB16 induces expression of JUP and CCNA2/CCNA1.
  JUP induces expression of PPARD, MYC and CCND1.
  JUP binds LEF1 group.
  PML/RARA inhibits SPI1.
  PML/RARA induces expression of JUP and CCNA2/CCNA1.
  SPI1 has lost its interaction with CSF3R, CSF2RA and CSF1R.
  RUNX1/RUNX1T1 inhibits SPI1 and CEBPA.
  RUNX1/RUNX1T1 induces expression of JUP.
  RUNX1/RUNX1T1 has lost its interaction with CSF1R.
  CEBPA has lost its interaction with CSF3R, IL6, E2F1/E2F2/E2F3 and MYC.
  RUNX1 has lost its interaction with CSF1R.
  ALK/EML4 activates PLCG1/PLCG2.
  Retinoate/9-cis-Retinoic acid has lost its interaction with the complex of RARB + RXRA/RXRB/RXRG.
  Estradiol-17beta binds ESR1/ESR2.

[Genes]
  AKT3 (10000): AKT serine/threonine kinase 3 [K04456; EC 2.7.11.1]
  BCL2L11 (10018): BCL2 like 11 [K16341]
  FRAT1 (10023): FRAT regulator of Wnt signaling pathway 1 [K03069]
  RASGRP1 (10125): RAS guanyl releasing protein 1 [K04350]
  LPAR6 (10161): lysophosphatidic acid receptor 6 [K04273]
  CDK2 (1017): cyclin dependent kinase 2 [K02206; EC 2.7.11.22]
  CDK4 (1019): cyclin dependent kinase 4 [K02089; EC 2.7.11.22]
  CDK6 (1021): cyclin dependent kinase 6 [K02091; EC 2.7.11.22]
  RASGRP2 (10235): RAS guanyl releasing protein 2 [K12361]
  CDKN1A (1026): cyclin dependent kinase inhibitor 1A [K06625]
  CDKN1B (1027): cyclin dependent kinase inhibitor 1B [K06624]
  CDKN2A (1029): cyclin dependent kinase inhibitor 2A [K06621]
  APC2 (10297): APC regulator of Wnt signaling pathway 2 [K02085]
  CDKN2B (1030): cyclin dependent kinase inhibitor 2B [K04685]
  LAMC3 (10319): laminin subunit gamma 3 [K06247]
  TFG (10342): trafficking from ER to golgi regulator [K09292]
  CEBPA (1050): CCAAT enhancer binding protein alpha [K09055]
  TXNRD2 (10587): thioredoxin reductase 2 [K22182; EC 1.8.1.9]
  GNA13 (10672): G protein subunit alpha 13 [K04639]
  GNB5 (10681): G protein subunit beta 5 [K04539]
  DLL3 (10683): delta like canonical Notch ligand 3 [K06051]
  ADCY1 (107): adenylate cyclase 1 [K08041; EC 4.6.1.1]
  ADCY2 (108): adenylate cyclase 2 [K08042; EC 4.6.1.1]
  ADCY3 (109): adenylate cyclase 3 [K08043; EC 4.6.1.1]
  GADD45G (10912): growth arrest and DNA damage inducible gamma [K04402]
  RALBP1 (10928): ralA binding protein 1 [K08773]
  P3R3URF-PIK3R3 (110117499): P3R3URF-PIK3R3 readthrough [K02649]
  PIM2 (11040): Pim-2 proto-oncogene, serine/threonine kinase [K08806; EC 2.7.11.1]
  ADCY5 (111): adenylate cyclase 5 [K08045; EC 4.6.1.1]
  RASSF1 (11186): Ras association domain family member 1 [K09850]
  ADCY6 (112): adenylate cyclase 6 [K08046; EC 4.6.1.1]
  FZD10 (11211): frizzled class receptor 10 [K02842]
  EGLN2 (112398): egl-9 family hypoxia inducible factor 2 [K09592; EC 1.14.11.29]
  EGLN3 (112399): egl-9 family hypoxia inducible factor 3 [K09592; EC 1.14.11.29]
  ADCY7 (113): adenylate cyclase 7 [K08047; EC 4.6.1.1]
  ADCY8 (114): adenylate cyclase 8 [K08048; EC 4.6.1.1]
  TXNRD3 (114112): thioredoxin reductase 3 [K22182; EC 1.8.1.9]
  CHUK (1147): component of inhibitor of nuclear factor kappa B kinase complex [K04467; EC 2.7.11.10]
  ADCY9 (115): adenylate cyclase 9 [K08049; EC 4.6.1.1]
  RASGRP4 (115727): RAS guanyl releasing protein 4 [K12363]
  CKS1B (1163): CDC28 protein kinase regulatory subunit 1B [K02219]
  CKS2 (1164): CDC28 protein kinase regulatory subunit 2 [K02219]
  GSTO2 (119391): glutathione S-transferase omega 2 [K00799; EC 2.5.1.18]
  COL4A1 (1282): collagen type IV alpha 1 chain [K06237]
  COL4A2 (1284): collagen type IV alpha 2 chain [K06237]
  COL4A3 (1285): collagen type IV alpha 3 chain [K06237]
  COL4A4 (1286): collagen type IV alpha 4 chain [K06237]
  COL4A5 (1287): collagen type IV alpha 5 chain [K06237]
  COL4A6 (1288): collagen type IV alpha 6 chain [K06237]
  CREBBP (1387): CREB binding lysine acetyltransferase [K04498; EC 2.3.1.48]
  CRK (1398): CRK proto-oncogene, adaptor protein [K04438]
  CRKL (1399): CRK like proto-oncogene, adaptor protein [K04438]
  CSF1R (1436): colony stimulating factor 1 receptor [K05090; EC 2.7.10.1]
  CSF2RA (1438): colony stimulating factor 2 receptor subunit alpha [K05066]
  CSF2RB (1439): colony stimulating factor 2 receptor subunit beta [K04738]
  CSF3R (1441): colony stimulating factor 3 receptor [K05061]
  CTBP1 (1487): C-terminal binding protein 1 [K04496; EC 1.1.1.428]
  CTBP2 (1488): C-terminal binding protein 2 [K04496; EC 1.1.1.428]
  IL23R (149233): interleukin 23 receptor [K05065]
  CTNNA1 (1495): catenin alpha 1 [K05691]
  CTNNA2 (1496): catenin alpha 2 [K05691]
  CTNNB1 (1499): catenin beta 1 [K02105]
  DAPK1 (1612): death associated protein kinase 1 [K08803; EC 2.7.11.1]
  DAPK3 (1613): death associated protein kinase 3 [K08803; EC 2.7.11.1]
  DCC (1630): DCC netrin 1 receptor [K06765]
  CALML6 (163688): calmodulin like 6 [K02183]
  DDB2 (1643): damage specific DNA binding protein 2 [K10140]
  GADD45A (1647): growth arrest and DNA damage inducible alpha [K04402]
  NQO1 (1728): NAD(P)H quinone dehydrogenase 1 [K00355; EC 1.6.5.2]
  JAG1 (182): jagged canonical Notch ligand 1 [K06052]
  AGT (183): angiotensinogen [K09821]
  AGTR1 (185): angiotensin II receptor type 1 [K04166]
  DVL1 (1855): dishevelled segment polarity protein 1 [K02353]
  DVL2 (1856): dishevelled segment polarity protein 2 [K02353]
  DVL3 (1857): dishevelled segment polarity protein 3 [K02353]
  E2F1 (1869): E2F transcription factor 1 [K06620, K17454]
  E2F2 (1870): E2F transcription factor 2 [K09389]
  E2F3 (1871): E2F transcription factor 3 [K06620]
  LPAR1 (1902): lysophosphatidic acid receptor 1 [K04289]
  EDN1 (1906): endothelin 1 [K16366]
  EDNRA (1909): endothelin receptor type A [K04197]
  EDNRB (1910): endothelin receptor type B [K04198]
  EGF (1950): epidermal growth factor [K04357]
  EGFR (1956): epidermal growth factor receptor [K04361; EC 2.7.10.1]
  ADCY4 (196883): adenylate cyclase 4 [K08044; EC 4.6.1.1]
  ELK1 (2002): ETS transcription factor ELK1 [K04375]
  EP300 (2033): EP300 lysine acetyltransferase [K04498; EC 2.3.1.48]
  EPAS1 (2034): endothelial PAS domain protein 1 [K09095]
  EPO (2056): erythropoietin [K05437]
  EPOR (2057): erythropoietin receptor [K05079]
  ERBB2 (2064): erb-b2 receptor tyrosine kinase 2 [K05083; EC 2.7.10.1]
  AKT1 (207): AKT serine/threonine kinase 1 [K04456; EC 2.7.11.1]
  AKT2 (208): AKT serine/threonine kinase 2 [K04456; EC 2.7.11.1]
  ESR1 (2099): estrogen receptor 1 [K08550]
  ESR2 (2100): estrogen receptor 2 [K08551]
  ETS1 (2113): ETS proto-oncogene 1, transcription factor [K02678]
  MECOM (2122): MDS1 and EVI1 complex locus [K04462; EC 2.1.1.367]
  F2 (2147): coagulation factor II, thrombin [K01313; EC 3.4.21.5]
  F2R (2149): coagulation factor II thrombin receptor [K03914]
  GSTA5 (221357): glutathione S-transferase alpha 5 [K00799; EC 2.5.1.18]
  FGF1 (2246): fibroblast growth factor 1 [K04358, K18496]
  FGF2 (2247): fibroblast growth factor 2 [K04358, K18497]
  FGF3 (2248): fibroblast growth factor 3 [K04358]
  FGF4 (2249): fibroblast growth factor 4 [K04358]
  FGF5 (2250): fibroblast growth factor 5 [K04358]
  FGF6 (2251): fibroblast growth factor 6 [K04358]
  FGF7 (2252): fibroblast growth factor 7 [K04358]
  FGF8 (2253): fibroblast growth factor 8 [K04358]
  FGF9 (2254): fibroblast growth factor 9 [K04358]
  FGF10 (2255): fibroblast growth factor 10 [K04358]
  FGFR1 (2260): fibroblast growth factor receptor 1 [K04362; EC 2.7.10.1]
  FGFR3 (2261): fibroblast growth factor receptor 3 [K05094; EC 2.7.10.1]
  FGFR2 (2263): fibroblast growth factor receptor 2 [K05093; EC 2.7.10.1]
  FGFR4 (2264): fibroblast growth factor receptor 4 [K05095; EC 2.7.10.1]
  FH (2271): fumarate hydratase [K01679; EC 4.2.1.2]
  VEGFD (2277): vascular endothelial growth factor D [K05449]
  LAMB4 (22798): laminin subunit beta 4 [K06245]
  FOXO1 (2308): forkhead box O1 [K07201]
  FLT3 (2322): fms related receptor tyrosine kinase 3 [K05092; EC 2.7.10.1]
  FLT3LG (2323): fms related receptor tyrosine kinase 3 ligand [K05454]
  PLCB1 (23236): phospholipase C beta 1 [K05858; EC 3.1.4.11]
  FLT4 (2324): fms related receptor tyrosine kinase 4 [K05097; EC 2.7.10.1]
  FN1 (2335): fibronectin 1 [K05717]
  ARHGEF12 (23365): Rho guanine nucleotide exchange factor 12 [K07532]
  FRAT2 (23401): FRAT regulator of Wnt signaling pathway 2 [K03096]
  HEY1 (23462): hes related family bHLH transcription factor with YRPW motif 1 [K09091]
  HEY2 (23493): hes related family bHLH transcription factor with YRPW motif 2 [K09091]
  FOS (2353): Fos proto-oncogene, AP-1 transcription factor subunit [K04379]
  LPAR3 (23566): lysophosphatidic acid receptor 3 [K04294]
  DAPK2 (23604): death associated protein kinase 2 [K08803; EC 2.7.11.1]
  ALK (238): ALK receptor tyrosine kinase [K05119; EC 2.7.10.1]
  MTOR (2475): mechanistic target of rapamycin kinase [K07203; EC 2.7.11.1]
  ABL1 (25): ABL proto-oncogene 1, non-receptor tyrosine kinase [K06619; EC 2.7.10.2]
  FZD2 (2535): frizzled class receptor 2 [K02235]
  GSTT4 (25774): glutathione S-transferase theta 4 [K00799; EC 2.5.1.18]
  RASGRP3 (25780): RAS guanyl releasing protein 3 [K12362]
  APPL1 (26060): adaptor protein, phosphotyrosine interacting with PH domain and leucine zipper 1 [K08733]
  FGF20 (26281): fibroblast growth factor 20 [K04358]
  FGF21 (26291): fibroblast growth factor 21 [K04358, K22429]
  HEYL (26508): hes related family bHLH transcription factor with YRPW motif like [K09091]
  FGF22 (27006): fibroblast growth factor 22 [K04358]
  BBC3 (27113): BCL2 binding component 3 [K10132]
  GLI1 (2735): GLI family zinc finger 1 [K16797]
  GLI2 (2736): GLI family zinc finger 2 [K16798]
  GLI3 (2737): GLI family zinc finger 3 [K06230]
  EML4 (27436): EMAP like 4 [K15420]
  GNA11 (2767): G protein subunit alpha 11 [K04635]
  GNA12 (2768): G protein subunit alpha 12 [K04346]
  GNAI1 (2770): G protein subunit alpha i1 [K04630]
  GNAI2 (2771): G protein subunit alpha i2 [K04630]
  GNAI3 (2773): G protein subunit alpha i3 [K04630]
  GNAQ (2776): G protein subunit alpha q [K04634]
  GNAS (2778): GNAS complex locus [K04632]
  GNB1 (2782): G protein subunit beta 1 [K04536]
  GNB2 (2783): G protein subunit beta 2 [K04537]
  GNB3 (2784): G protein subunit beta 3 [K07825]
  GNG3 (2785): G protein subunit gamma 3 [K04540]
  GNG4 (2786): G protein subunit gamma 4 [K04541]
  GNG5 (2787): G protein subunit gamma 5 [K04542]
  GNG7 (2788): G protein subunit gamma 7 [K04543]
  GNG10 (2790): G protein subunit gamma 10 [K04545]
  GNG11 (2791): G protein subunit gamma 11 [K04546]
  GNGT1 (2792): G protein subunit gamma transducin 1 [K04548]
  GNGT2 (2793): G protein subunit gamma transducin 2 [K04549]
  LAMA1 (284217): laminin subunit alpha 1 [K05637]
  LPAR4 (2846): lysophosphatidic acid receptor 4 [K04275]
  DLL1 (28514): delta like canonical Notch ligand 1 [K06051]
  GRB2 (2885): growth factor receptor bound protein 2 [K04364]
  CTNNA3 (29119): catenin alpha 3 [K05691]
  GSK3B (2932): glycogen synthase kinase 3 beta [K03083; EC 2.7.11.26]
  GSTA1 (2938): glutathione S-transferase alpha 1 [K00799; EC 2.5.1.18]
  GSTA2 (2939): glutathione S-transferase alpha 2 [K00799; EC 2.5.1.18]
  GSTA3 (2940): glutathione S-transferase alpha 3 [K00799; EC 2.5.1.18]
  GSTA4 (2941): glutathione S-transferase alpha 4 [K00799; EC 2.5.1.18]
  GSTM1 (2944): glutathione S-transferase mu 1 [K00799; EC 2.5.1.18]
  GSTM2 (2946): glutathione S-transferase mu 2 [K00799; EC 2.5.1.18]
  GSTM3 (2947): glutathione S-transferase mu 3 [K00799; EC 2.5.1.18]
  GSTM4 (2948): glutathione S-transferase mu 4 [K00799; EC 2.5.1.18]
  GSTM5 (2949): glutathione S-transferase mu 5 [K00799; EC 2.5.1.18]
  GSTP1 (2950): glutathione S-transferase pi 1 [K00799, K23790; EC 2.5.1.18, 2.5.1.18]
  GSTT1 (2952): glutathione S-transferase theta 1 [K00799; EC 2.5.1.18]
  GSTT2 (2953): glutathione S-transferase theta 2 (gene/pseudogene) [K00799; EC 2.5.1.18]
  MSH6 (2956): mutS homolog 6 [K08737]
  HDAC1 (3065): histone deacetylase 1 [K06067; EC 3.5.1.98]
  HDAC2 (3066): histone deacetylase 2 [K06067; EC 3.5.1.98]
  HGF (3082): hepatocyte growth factor [K05460]

The pathway described above: Pathways in cancer - Homo sapiens (human)
KEGG pathway hsa05200
Class: Human Diseases > Cancer: overview
